CACNA1G (Homo sapiens): relations recorded in Comparative Toxicogenomics Database
This database curates links between chemicals and genes. Its gene-to-gene pairs are inferred by rule, often only because both genes are linked to the same chemical, so the cited papers may not show a direct effect.

CACNA1G has its expression controlled by NOG [PMID 27188386]; TGFB1 [PMID 30165855].
CACNA1G is affected by 17beta-estradiol [PMID 17404688, 30165855]; 2,2',4,4'-Tetrabromodiphenyl ether [PMID 19095052]; 4,4'-sulfonyldiphenol [PMID 31601247]; Aflatoxin B2 alpha [PMID 30157460]; Arsenic [PMID 25304211]; CGP 52608 [PMID 28238834]; Copper [PMID 30911355]; N(alpha)-methyl-L-tryptophan [PMID 31054353]; aflatoxin B1 [PMID 30157460]; aristolochic acid A [PMID 33212167]; benzo[a]pyrene [PMID 27901495]; benzo[e]pyrene [PMID 30157460]; bisphenol A [PMID 25047013, 25181051, 27685785, 30816183, 30951980, 31601247 and 1 more]; cerium [PMID 12163980]; chelator [PMID 30911355]; cisplatin [PMID 27392435]; daunorubicin [PMID 26537877, 28940058]; diazinon [PMID 22964155]; dorsomorphin [PMID 27188386]; doxorubicin [PMID 26537877, 28940058, 29803840]; entinostat [PMID 27188386]; erbium [PMID 12163980]; fulvestrant [PMID 31601247]; gadolinium atom [PMID 12163980]; holmium atom [PMID 12163980].
CACNA1G is affected by lanthanum atom [PMID 12163980]; menadione [PMID 20044591]; methapyrilene [PMID 30157460]; methylmercury chloride [PMID 27188386]; mitoxantrone [PMID 26537877, 28940058]; naphthoquinone [PMID 23811387]; neodymium atom [PMID 12163980]; pentanal [PMID 26079696]; progesterone [PMID 17404688]; propanal [PMID 26079696]; scandium atom [PMID 12163980]; silicon dioxide [PMID 25895662]; trichostatin A [PMID 24935251, 28542535]; valproic acid [PMID 19101580, 23179753, 25979313, 26272509, 27188386]; ytterbium [PMID 12163980]; yttrium atom [PMID 12163980].
CACNA1G is in a complex with RORA.